CMA1: pathway-derived functional interactions
Reactome functional interaction network. Organism: Homo sapiens.

- CMA1 acts on [catalysis] AGT, KITLG, MMP1.